MNXR122163: D-amino-acid oxidase

Reaction: D-lysine + O2 + H2O = NH4(+) + H2O2 + 6-amino-2-oxohexanoate
Mass and charge balanced.
EC numbers: 1.4.3.3 (D-amino-acid oxidase)

The same reaction in each source database:
- MetaCyc RXN-8163: D-lysine + H2O + dioxygen => 6-amino-2-oxohexanoate + ammonium + hydrogen peroxide
- Rhea 37583: D-lysine + O2 + H2O = 6-amino-2-oxohexanoate + H2O2 + NH4(+)
- SABIO-RK 7752: H2O + O2 + D-Lysine = NH3 + H2O2 + 6-Amino-2-oxohexanoate
- ModelSEED rxn42530: H2O + O2 + D-Lysine = NH3 + H2O2 + 2-Oxo-6-aminocaproate
